Candidate Homo sapiens genes, from OCR of the figure and alias matching: IL33, MYD88, TAB2, TOLLIP, TRAF6

Caption: IL-33/ST2 signaling pathway activation. The graphical abstract was generated using Servier Medical 589 Art, provided by Servier, licensed under a Creative Commons Attribution 3.0 unported license
Paper: The ST2/IL-33 Pathway in Adult and Paediatric Heart Disease and Transplantation. Giacomina Brunetti, et al. Biomedicines. 2023 Jun;11(6). PMC10296498, F1
Pathway figure: IL-33/ST2 signaling pathway activation
